Inner membrane ABC transporter permease protein ynjC (ynjC, b1755, UniProt P76224)

Organism: Escherichia coli K-12 MG1655
Location: Cell inner membrane; Multi-pass membrane protein
General function: Involved in transporter activity
Specific function: Probably part of the binding-protein-dependent transport system ynjCD. Probably responsible for the translocation of the substrate across the membrane

Gene Ontology:
Component: cell part; membrane
Function: transporter activity
Process: establishment of localization; transport

References:
PMID 9097039, PMID 9278503, PMID 15919996, PMID 16738553